Decreased, synaptic release leads to Decreased, extracellular serotonin
Key event relationship 1434, AOP-Wiki
Upstream event: Decreased, synaptic release
Downstream event: Decreased, extracellular serotonin

Part of:
- Network of SSRIs (selective serotonin reuptake inhibitors) (AOP 214)
- Mental stress to depression (AOP 221)
- Mental stress to agitation (AOP 222)
- SSRI (Selective serotonin reuptake inhibitor) to hypertension (AOP 226)